Organism: Homo sapiens
Category: Metabolite Pathway / Drug Action

Description
Edoxudine is a deoxythymidine analog used to treat herpetic keratitis. Edoxudine was used in Europe, in the form of a topical antiviral, for the treatment of human herpes keratitis. Human herpes keratitis is an inflammation of the cornea in the eye caused by herpes simplex virus infection. This infection is a cause of significant morbidity whose incidence is significantly increased in the presence of recurrent infection and it can even produce corneal blindness. Edoxudine is a potent inhibitor of the replication of herpes simplex virus type 1 and 2. For the activation of this drug, the action of viral thymidine kinase is required to phosphorylate this molecule in order to form the 5'-monophosphate derivative. Then, it is needed to be further phosphorylated by cellular enzymes until the formation of the 5'-triphosphate derivative which is a competitive inhibitor of the viral-coded DNA polymerase. Edoxudine 5'triphosphate inhibits the activity of DNA polymerase by competing with its substrate dGTP. Acyclovir triphosphate also gets incorporated into viral DNA, but since it lacks the 3'-OH group which is needed to form the 5′ to 3′ phosphodiester linkage essential for DNA chain elongation, this causes DNA chain termination, preventing the growth of viral DNA. Less Viral DNA is transported into the nucleus, therefore, less viral DNA is integrated into the host DNA. Less viral proteins produced, fewer viruses can form.

Proteins
Guanylate kinase (GUK1, Q16774); Nucleoside diphosphate kinase A (NME1, P15531); Thymidine kinase

Genes in the diagram
CDR20291_0805

Compounds and other labels in the diagram
Magnesium; Phosphate

References
PMID 4037770, PMID 2822705, PMID 15621867, PMID 7710272, PMID 8185676, PMID 29126136, PMID 8647247, PMID 8663313, PMID 14702039, PMID 2509941, PMID 1851158, PMID 7916650

Pathway: Edoxudine Action Pathway (SMP0125881)